Peptidoglycan recycling in Burkholderia thailandensis (strain ATCC 700388 / DSM 13276 / CCUG 48851 / CIP 106301 / E264)

Class: Cell wall biogenesis

Member: Anhydro-N-acetylmuramic acid kinase, gene anmK (BTH_I1239), UniProt Q2SZ63, EC 2.7.1.170
  1,6-anhydro-N-acetyl-beta-muramate + ATP + H2O = N-acetyl-D-muramate 6-phosphate + ADP + H(+) [RHEA:24952]
  Function: Catalyzes the specific phosphorylation of 1,6-anhydro-N-acetylmuramic acid (anhMurNAc) with the simultaneous cleavage of the 1,6-anhydro ring, generating MurNAc-6-P. Is required for the utilization of anhMurNAc either imported from the medium or derived from its own cell wall murein, and thus plays a role in cell wall recycling.
  Evidence for the pathway: by sequence model
